oxytocin, Thr(4)-Gly(7)-
organism not stated, Comparative Toxicogenomics Database, MeSH C045427

Oxytocin, Thr(4)-Gly(7)- results in increased activity of protein:
- OXTR (PMID 11069593)

Interactions in context:
- oxytocin, Thr(4)-Gly(7)- binds to and results in increased activity of OXTR protein (PMID 9502799)
